SUMF1-SUMF2 formylglycine-generating complex
Organism: Homo sapiens
Complex Portal accession: CPX-27470
Also called: C-alpha-formylglycine-generating complex
Assembly: Heterodimer

Complex with reduced ability to catalyze the conversion of cysteine to 3-oxoalanine/formylglycine (FGly) in a consensus sequence within the catalytic domain of sulfatases leading to their post-translational activation, in comparison with homodimeric SUMF1. FGly contains an aldehyde hydrate that attacks sulphate esters, which leads to the formation of the sulphatase-substrate complex and to the cleavage of the sulphate residue. The catalytic copper cofactor is required to activate oxygen and catalyze oxidative C-H activation. SUMF2 lacks the catalytic Cys-261 and Cys-266 residues that bind the catalytic copper. Complex formation thus regulates the activation of FGly-activated sulphatases.

Gene Ontology: formylglycine-generating oxidase activity (GO:0120147); catalytic complex (GO:1902494)

Components:
1. copper(2+) (CHEBI:29036)
2. SUMF2 (Inactive C-alpha-formylglycine-generating enzyme 2, UniProt Q8NBJ7), 1 copy
3. SUMF1 (Formylglycine-generating enzyme, UniProt Q8NBK3), 1 copy

Disease: A clinically and biochemically heterogeneous disorder caused by the simultaneous impairment of all sulfatases, due to defective post-translational modification and activation. It combines features of individual sulfatase deficiencies such as metachromatic leukodystrophy, mucopolysaccharidosis, chondrodysplasia punctata, hydrocephalus, ichthyosis, neurologic deterioration and developmental delay [Orphanet:585].
Evidence: physical interaction evidence used in manual assertion (ECO:0000353); intact:EBI-27039423
References: PMID 25931126, PMID 15962010, PMID 38540990, PMID 27909074